# CDK2-CCNE1 complex

Organism: Homo sapiens

## Subunits
G1/S-specific cyclin-E1 (CCNE1, UniProt P24864). Essential for the control of the cell cycle at the G1/S (start) transition.
Cyclin-dependent kinase 2 (CDK2, UniProt P24941), EC 2.7.11.22. Serine/threonine-protein kinase involved in the control of the cell cycle; essential for meiosis, but dispensable for mitosis. Phosphorylates CTNNB1, USP37, p53/TP53, NPM1, CDK7, RB1, BRCA2, MYC, NPAT, EZH2. Triggers duplication of centrosomes and DNA. Acts at the G1-S transition to promote the E2F transcriptional program and the initiation of DNA synthesis, and modulates G2 progression; controls the timing of entry into mitosis/meiosis by controlling the subsequent activation of cyclin B/CDK1 by phosphorylation, and coordinates the activation of cyclin B/CDK1 at the centrosome and in the nucleus. Crucial role in orchestrating a fine balance between cellular proliferation, cell death, and DNA repair in human embryonic stem cells (hESCs). Activity of CDK2 is maximal during S phase and G2; activated by interaction with cyclin E during the early stages of DNA synthesis to permit G1-S transition, and subsequently activated by cyclin A2 (cyclin A1 in germ cells) during the late stages of DNA replication to drive the transition from S phase to mitosis, the G2 phase. EZH2 phosphorylation promotes H3K27me3 maintenance and epigenetic gene silencing. Phosphorylates CABLES1 (By similarity). Cyclin E/CDK2 prevents oxidative stress-mediated Ras-induced senescence by phosphorylating MYC. Involved in G1-S phase DNA damage checkpoint that prevents cells with damaged DNA from initiating mitosis; regulates homologous recombination-dependent repair by phosphorylating BRCA2, this phosphorylation is low in S phase when recombination is active, but increases as cells progress towards mitosis. In response to DNA damage, double-strand break repair by homologous recombination a reduction of CDK2-mediated BRCA2 phosphorylation. Phosphorylation of RB1 disturbs its interaction with E2F1. NPM1 phosphorylation by cyclin E/CDK2 promotes its dissociates from unduplicated centrosomes, thus initiating centrosome duplication. Cyclin E/CDK2-mediated phosphorylation of NPAT at G1-S transition and until prophase stimulates the NPAT-mediated activation of histone gene transcription during S phase. Required for vitamin D-mediated growth inhibition by being itself inactivated. Involved in the nitric oxide- (NO) mediated signaling in a nitrosylation/activation-dependent manner. USP37 is activated by phosphorylation and thus triggers G1-S transition. CTNNB1 phosphorylation regulates insulin internalization. Phosphorylates FOXP3 and negatively regulates its transcriptional activity and protein stability (By similarity). Phosphorylates CDK2AP2 (PubMed:12944431).